CEP70: pathway-derived functional interactions
Reactome functional interaction network. Organism: Homo sapiens.

- CEP70 acts on [catalysis] RAB8A.
- CEP70 is acted on by [activation] SEPTIN2.
- CEP70 is acted on by [catalysis, same complex, shared input] PLK1.
- CEP70 is functionally linked, without direction, to [same complex, shared input] AHI1, AJUBA, B9D1, B9D2, BORA, C2CD3, CC2D2A, CEP164, CEP83, CEP89, FBF1, HMMR, MARK4, MKS1, MZT1, MZT2A, MZT2B, NEDD1, NME7, NPHP1, NPHP4, NUMA1, RAB11A, RAB3IP, RPGRIP1L, SCLT1, TCTN1, TCTN2, TCTN3, TMEM216, TMEM67, TPX2, TTBK2, TUBG1, TUBG2, TUBGCP2, TUBGCP3, TUBGCP4, TUBGCP5, TUBGCP6.
- CEP70 is functionally linked, without direction, to [same complex] ACTR1A, AKAP9, ALMS1, AURKA, CCP110, CDK1, CDK5RAP2, CEP131, CEP135, CEP152, CEP162, CEP192, CEP250, CEP290, CEP41, CEP43, CEP57, CEP63, CEP72, CEP76, CEP78, CEP97, CETN2, CKAP5, CLASP1, CNTRL, CPAP, CSNK1D, CSNK1E, DCTN1, DCTN2, DCTN3, DYNC1H1, DYNC1I2, DYNLL1, HAUS1, HAUS2, HAUS3, HAUS4, HAUS5, HAUS6, HAUS7, HAUS8, HSP90AA1, IQCB1, KIF24, MAPRE1, NDE1, NEK2, NINL, ODF2, OFD1, PAFAH1B1, PCM1, PCNT, PLK4, PPP2R1A, PRKACA, PRKAR2B, SDCCAG8, SFI1, SSNA1, TUBA1A, TUBA4A, TUBB, TUBB4A, TUBB4B, YWHAE, YWHAG.